Cbx4 (MGI:MGI:1195985)
Organism: Mus musculus
Type: Gene Ontology causal activity model

Annotated activities:
- Cbx4 has SUMO binding [sequence orthology: GO_REF:0000008]
- Cbx4 has SUMO binding; occurs in fibroblast [direct assay: PMID 20176810]
- Cbx4 has chromatin binding; input Gh [direct assay: PMID 17392792]
- Cbx4 acts causally upstream of or within negative regulation of transcription by RNA polymerase II (input Gh) [mutant phenotype: PMID 17392792]
- Cbx4 acts causally upstream of or within negative regulation of transcription by RNA polymerase II [genetic interaction: PMID 20417598]
- Cbx4 acts causally upstream of or within protein sumoylation (occurs in fibroblast) [mutant phenotype: PMID 20176810]
- Cbx4 has phosphoprotein binding; input Bmi1; occurs in embryo [physical interaction: PMID 9367786]
- Cbx4 has protein binding; input Bmi1 [physical interaction: PMID 9367786]
- Cbx4 has transcription cis-regulatory region binding; input Gata6 [direct assay: PMID 20417598]
- Cbx4 has transcription cis-regulatory region binding; input Gata4 [direct assay: PMID 20417598]
Other statements:
- Cbx4 (located in nuclear body) [direct assay: PMID 20417598]
- Cbx4 (located in nucleus) [sequence orthology: PMID 9367786]